A compound

[Properties]
* Formula: C7H6O6
* Exact mass: 186.0164
* Mol weight: 186.12

[Reactions]
* this compound <=> 3-Carboxy-cis,cis-muconate (R03308, EC 5.5.1.5)

[Pathways]
* Benzoate degradation (map00362)
* Microbial metabolism in diverse environments (map01120)

This compound is 3-Carboxy-2,5-dihydro-5-oxofuran-2-acetate.
KEGG compound C04553
Also called: 4-Carboxy-2,5-dihydro-2-oxofuran-5-acetate

[Cross-references]
* PubChem: 7158
* NIKKAJI: J1.557.068G
